Regulon: STB3 regulon
Organism: Saccharomyces cerevisiae S288c
Source: YEASTRACT+
Targets: 35 genes: 0 with DNA binding evidence, 35 with expression evidence, 0 with both
Sign: positive means that the factor raises the gene's expression
Systematic name: YDR169C
Product: Stb3p

Microarray analysis - WT vs TF Deletion (indirect evidence; Reimand 2010, PMID 20385592). Strain BY4741; S288C; R1158. Condition: Standard YPD conditions Dataset ewxtracted from The Longhorn Array Database (LAD). Transcription factor gene deletion. Genes negatively regulated (16):
PHO5, PHO89, RSM24, PHM6, WSC4, SPL2, HXT9, YJR096W, RQT4, RIX7, SPC24, YNL017C, IZH4, FIT2, MEP3, PHO11

Microarray analysis - WT vs TF Deletion (indirect evidence; Reimand 2010, PMID 20385592). Strain BY4741; S288C; R1158. Condition: Standard YPD conditions Dataset ewxtracted from The Longhorn Array Database (LAD). Transcription factor gene deletion. Genes positively regulated (19):
TPS1, STB3, SMB1, YFR006W, YGR137W, ARG4, SUC2, PTR2, ICT1, YLR294C, CAR2, HFD1, TOS6, SRV2, GRE2, YOL150C, MUM3, HSP82, SWI1
